MNXR187860: reaction in the MetaNetX namespace

Reaction: tRNA-fragment (MNXM1101065) + a tRNA precursor with a short 3' extension (MNXM8464) = a tRNA precursor with a 5' extension and a short 3' extension (MNXM6226) + H2O (WATER)
Not balanced or not checked.

The same reaction in each source database:
- ModelSEED rxn48202: H2O + CPD0-2352 = CPD0-2353 + tRNA-fragment
